methyl iodide
Rattus norvegicus, Comparative Toxicogenomics Database, MeSH C014055

Methyl iodide results in decreased activity of protein:
- Dio1, Dio2 (PMID 19519149)
